Isopentenyl diphosphate biosynthesis via DXP pathway in Prochlorococcus marinus (strain MIT 9301)

Class: Isoprenoid biosynthesis

Sub-pathway: isopentenyl diphosphate from 1-deoxy-D-xylulose 5-phosphate
Step 2 of 6: 2-C-methyl-D-erythritol 4-phosphate cytidylyltransferase, gene ispD (P9301_04791), UniProt A3PBH7, EC 2.7.7.60
  2-C-methyl-D-erythritol 4-phosphate + CTP + H(+) = 4-CDP-2-C-methyl-D-erythritol + diphosphate [RHEA:13429]
  Function: Catalyzes the formation of 4-diphosphocytidyl-2-C-methyl-D-erythritol from CTP and 2-C-methyl-D-erythritol 4-phosphate (MEP).
  Evidence for the pathway: by sequence model
Step 3 of 6: 4-diphosphocytidyl-2-C-methyl-D-erythritol kinase, gene ispE (P9301_09261), UniProt A3PCS4, EC 2.7.1.148
  4-CDP-2-C-methyl-D-erythritol + ATP = 4-CDP-2-C-methyl-D-erythritol 2-phosphate + ADP + H(+) [RHEA:18437]
  Evidence for the pathway: by sequence model
Step 6 of 6: 4-hydroxy-3-methylbut-2-enyl diphosphate reductase, gene ispH (P9301_02871), UniProt A3PAY5, EC 1.17.7.4
  isopentenyl diphosphate + 2 oxidized [2Fe-2S]-[ferredoxin] + H2O = (2E)-4-hydroxy-3-methylbut-2-enyl diphosphate + 2 reduced [2Fe-2S]-[ferredoxin] + 2 H(+) [RHEA:24488]
  dimethylallyl diphosphate + 2 oxidized [2Fe-2S]-[ferredoxin] + H2O = (2E)-4-hydroxy-3-methylbut-2-enyl diphosphate + 2 reduced [2Fe-2S]-[ferredoxin] + 2 H(+) [RHEA:24825]
  Cofactors: [4Fe-4S] cluster
  Function: Catalyzes the conversion of 1-hydroxy-2-methyl-2-(E)-butenyl 4-diphosphate (HMBPP) into a mixture of isopentenyl diphosphate (IPP) and dimethylallyl diphosphate (DMAPP). Acts in the terminal step of the DOXP/MEP pathway for isoprenoid precursor biosynthesis.
  Evidence for the pathway: by sequence model
